MNXR172532: reaction in the MetaNetX namespace

Reaction: NADH (MNXM10) + 2 H(+) (MNXM1) + nitrilotriacetate (MNXM5852) + O2 (MNXM735438) = aminodiacetate (MNXM5057) + glyoxylate (MNXM69) + NAD(+) (MNXM8) + H2O (WATER)
Mass and charge balanced.
Compounds:
- NADH (MNXM10; chebi:57945), C21H27N7O14P2, charge -2, SMILES NC(=O)C1=CN([C@@H]2O[C@H](COP(=O)([O-])OP(=O)([O-])OC[C@H]3O[C@@H](N4C=NC5=C4N=CN=C5N)[C@H](O)[C@@H]3O)[C@@H](O)[C@H]2O)C=CC1
- H(+) (MNXM1; mnx:PROTON), H, charge 1, SMILES [H+]
- nitrilotriacetate (MNXM5852; chebi:25548), C6H6NO6, charge -3, SMILES O=C([O-])CN(CC(=O)[O-])CC(=O)[O-]
- O2 (MNXM735438; chebi:15379), O2, charge 0, SMILES O=O
- aminodiacetate (MNXM5057; chebi:62745), C4H6NO4, charge -1, SMILES O=C([O-])C[NH2+]CC(=O)[O-]
- glyoxylate (MNXM69; chebi:36655), C2HO3, charge -1, SMILES O=CC(=O)[O-]
- NAD(+) (MNXM8; chebi:57540), C21H26N7O14P2, charge -1, SMILES NC(=O)C1=CC=C[N+]([C@@H]2O[C@H](COP(=O)([O-])OP(=O)([O-])OC[C@H]3O[C@@H](N4C=NC5=C4N=CN=C5N)[C@H](O)[C@@H]3O)[C@@H](O)[C@H]2O)=C1
- H2O (WATER; mnx:WATER), H2O, charge 0, SMILES [H]O[H]
EC numbers: 1.14.14.10 (nitrilotriacetate monooxygenase); 1.5.1.42 (FMN reductase (NADH))

The same reaction in each source database:
- SABIO-RK 14698: NADH + H+ + O2 + Nitrilotriacetic acid = NAD+ + H2O + Glyoxylate + Iminodiacetate
